RHEA:32995: 1-acylglycerophosphoethanolamine O-acyltransferase

Enzyme classification: EC 2.3.1.n7, 1-acylglycerophosphoethanolamine O-acyltransferase
Equation: a 1-acyl-sn-glycero-3-phosphoethanolamine + an acyl-CoA = a 1,2-diacyl-sn-glycero-3-phosphoethanolamine + CoA
Participants:
- a 1-acyl-sn-glycero-3-phosphoethanolamine [1-acyl-sn-glycero-3-phosphoethanolamine zwitterion]: CHEBI:64381; formula C6H13NO7PR, charge 0; SMILES [1*]C(=O)OC[C@@H](O)COP(=O)([O-])OCC[NH3+]
- an acyl-CoA [acyl-CoA(4−)]: CHEBI:58342; formula C22H31N7O17P3SR, charge -4; SMILES [1*]C(=O)SCCNC(=O)CCNC(=O)[C@H](O)C(C)(C)COP(=O)([O-])OP(=O)([O-])OC[C@H]1O[C@@H](n2cnc3c(N)ncnc32)[C@H](O)[C@@H]1OP(=O)([O-])[O-]
- a 1,2-diacyl-sn-glycero-3-phosphoethanolamine [1,2-diacyl-sn-glycero-3-phosphoethanolamine zwitterion]: CHEBI:64612; formula C7H12NO8PR2, charge 0; SMILES [1*]C(=O)OC[C@H](COP(=O)([O-])OCC[NH3+])OC([2*])=O
- CoA [coenzyme A(4−)]: CHEBI:57287; formula C21H32N7O16P3S, charge -4; SMILES CC(C)(COP(=O)([O-])OP(=O)([O-])OC[C@H]1O[C@@H](n2cnc3c(N)ncnc32)[C@H](O)[C@@H]1OP(=O)([O-])[O-])[C@@H](O)C(=O)NCCC(=O)NCCS
Reaction SMILES (left to right): [1*]C(=O)OC[C@@H](O)COP(=O)([O-])OCC[NH3+].[1*]C(=O)SCCNC(=O)CCNC(=O)[C@H](O)C(C)(C)COP(=O)([O-])OP(=O)([O-])OC[C@H]1O[C@@H](N2C=NC3=C2N=CN=C3N)[C@H](O)[C@@H]1OP(=O)([O-])[O-]>>[1*]C(=O)OC[C@H](COP(=O)([O-])OCC[NH3+])OC([2*])=O.CC(C)(COP(=O)([O-])OP(=O)([O-])OC[C@H]1O[C@@H](N2C=NC3=C2N=CN=C3N)[C@H](O)[C@@H]1OP(=O)([O-])[O-])[C@@H](O)C(=O)NCCC(=O)NCCS
Status: approved, chemically balanced.
Gene Ontology function: GO:0106262 1-acylglycerophosphoethanolamine O-acyltransferase activity
General form of 15 reaction(s):
- 1-hexadecanoyl-sn-glycero-3-phosphoethanolamine + (9Z)-octadecenoyl-CoA = 1-hexadecanoyl-2-(9Z-octadecenoyl)-sn-glycero-3-phosphoethanolamine + CoA (RHEA:36015)
- 1-hexadecanoyl-sn-glycero-3-phosphoethanolamine + (9Z,12Z)-octadecadienoyl-CoA = 1-hexadecanoyl-2-(9Z,12Z-octadecadienoyl)-sn-glycero-3-phosphoethanolamine + CoA (RHEA:36019)
- 1-hexadecanoyl-sn-glycero-3-phosphoethanolamine + (5Z,8Z,11Z,14Z)-eicosatetraenoyl-CoA = 1-hexadecanoyl-2-(5Z,8Z,11Z,14Z-eicosatetraenoyl)-sn-glycero-3-phosphoethanolamine + CoA (RHEA:36023)
- 1-(9Z-octadecenoyl)-sn-glycero-3-phosphoethanolamine + (5Z,8Z,11Z,14Z)-eicosatetraenoyl-CoA = 1-(9Z)-octadecenoyl-2-(5Z,8Z,11Z,14Z)-eicosatetraenoyl-sn-glycero-3-phosphoethanolamine + CoA (RHEA:37495)
- 1-(9Z-octadecenoyl)-sn-glycero-3-phosphoethanolamine + (9Z)-octadecenoyl-CoA = 1,2-di-(9Z-octadecenoyl)-sn-glycero-3-phosphoethanolamine + CoA (RHEA:37499)
- 1-(9Z-octadecenoyl)-sn-glycero-3-phosphoethanolamine + (9Z,12Z)-octadecadienoyl-CoA = 1-(9Z)-octadecenoyl-2-(9Z,12Z)-octadecadienoyl-sn-glycero-3-phosphoethanolamine + CoA (RHEA:37503)
- 1-octadecanoyl-sn-glycero-3-phosphoethanolamine + (9Z)-octadecenoyl-CoA = 1-octadecanoyl-2-(9Z-octadecenoyl)-sn-glycero-3-phosphoethanolamine + CoA (RHEA:37523)
- a 1-acyl-sn-glycero-3-phosphoethanolamine + (5Z,8Z,11Z,14Z)-eicosatetraenoyl-CoA = 1-acyl-2-(5Z,8Z,11Z,14Z)-eicosatetraenoyl-sn-glycero-3-phosphoethanolamine + CoA (RHEA:37575)
- a 1-acyl-sn-glycero-3-phosphoethanolamine + (9Z,12Z)-octadecadienoyl-CoA = 1-acyl-2-(9Z,12Z)-octadecadienoyl-sn-glycero-3-phosphoethanolamine + CoA (RHEA:37579)
- (9Z)-hexadecenoyl-CoA + a 1-acyl-sn-glycero-3-phosphoethanolamine = 1-acyl-2-(9Z)-hexadecenoyl-sn-glycero-3-phosphoethanolamine + CoA (RHEA:37727)
- a 1-acyl-sn-glycero-3-phosphoethanolamine + (9Z)-octadecenoyl-CoA = 1-acyl-2-(9Z)-octadecenoyl-sn-glycero-3-phosphoethanolamine + CoA (RHEA:37731)
- a 1-acyl-sn-glycero-3-phosphoethanolamine + hexadecanoyl-CoA = 1-acyl-2-hexadecanoyl-sn-glycero-3-phosphoethanolamine + CoA (RHEA:37767)
- a 1-acyl-sn-glycero-3-phosphoethanolamine + octadecanoyl-CoA = 1-acyl-2-octadecanoyl-sn-glycero-3-phosphoethanolamine + CoA (RHEA:37771)
- a 1-acyl-sn-glycero-3-phosphoethanolamine + octanoyl-CoA = 1-acyl-2-octanoyl-sn-glycero-3-phosphoethanolamine + CoA (RHEA:37775)
- (4Z,7Z,10Z,13Z,16Z,19Z)-docosahexaenoyl-CoA + 1-hexadecanoyl-sn-glycero-3-phosphoethanolamine = 1-hexadecanoyl-2-(4Z,7Z,10Z,13Z,16Z,19Z-docosahexaenoyl)-sn-glycero-3-phosphoethanolamine + CoA (RHEA:87439)

Enzymes curated in Swiss-Prot (24 proteins, 12 organisms):
- Arabidopsis thaliana (Mouse-ear cress): LPCAT1, Lysophospholipid acyltransferase 1 (F4IDU4; physiological direction left-to-right; experimental; PMID:18154737); LPEAT1, Lysophospholipid acyltransferase LPEAT1 (Q8L7R3; physiological direction left-to-right; experimental; PMID:19445718, PMID:28408542); LPEAT2, Lysophospholipid acyltransferase LPEAT2 (Q8S8S2; physiological direction left-to-right; experimental; PMID:19445718, PMID:28408542); LPCAT2, Lysophospholipid acyltransferase 2 (Q9CAN8; physiological direction left-to-right; experimental; PMID:18154737)
- Caenorhabditis elegans: mboa-6, Lysophospholipid acyltransferase 5 (O01925; experimental; PMID:18782225)
- Drosophila melanogaster (Fruit fly): oys, Lysophospholipid acyltransferase 6 (Q6NN55; physiological direction left-to-right; experimental; PMID:19864461); frj, Membrane-bound acylglycerophosphatidylinositol O-acyltransferase frj (Q9VMD5; physiological direction left-to-right; experimental; PMID:19864461)
- Homo sapiens (Human): LPCAT4, Lysophospholipid acyltransferase LPCAT4 (Q643R3; physiological direction left-to-right; experimental; PMID:18458083); LPCAT3, Lysophospholipid acyltransferase 5 (Q6P1A2; physiological direction left-to-right; experimental; PMID:18772128, PMID:18782225); MBOAT1, Membrane-bound glycerophospholipid O-acyltransferase 1 (Q6ZNC8; physiological direction left-to-right; by similarity); MBOAT2, Membrane-bound glycerophospholipid O-acyltransferase 2 (Q6ZWT7; physiological direction left-to-right; experimental; PMID:18772128)
- Mus musculus (Mouse): Lpcat4, Lysophospholipid acyltransferase LPCAT4 (Q6NVG1; physiological direction left-to-right; by similarity); Mboat1, Membrane-bound glycerophospholipid O-acyltransferase 1 (Q8BH98; physiological direction left-to-right; experimental; PMID:18287005); Mboat2, Membrane-bound glycerophospholipid O-acyltransferase 2 (Q8R3I2; physiological direction left-to-right; experimental; PMID:18287005); Lpcat3, Lysophospholipid acyltransferase 5 (Q91V01; physiological direction left-to-right; experimental; PMID:18287005)
- Saccharomyces cerevisiae (strain ATCC 204508 / S288c) (Baker's yeast): SLC1, 1-acyl-sn-glycerol-3-phosphate acyltransferase (P33333; physiological direction left-to-right and right-to-left; experimental; PMID:26643989); ALE1, Lysophospholipid acyltransferase (Q08548; physiological direction left-to-right; experimental; PMID:17890783, PMID:26643989)
- Bos taurus (Bovine): LPCAT3, Lysophospholipid acyltransferase 5 (Q3SZL3; physiological direction left-to-right; by similarity)
- Gallus gallus (Chicken): mboat2, Membrane-bound glycerophospholipid O-acyltransferase 2 (Q5ZKL6; physiological direction left-to-right; by similarity)
- Rattus norvegicus (Rat): Mboat2, Membrane-bound glycerophospholipid O-acyltransferase 2 (Q3T1J2; physiological direction left-to-right; by similarity); Lpcat3, Lysophospholipid acyltransferase 5 (Q5FVN0; physiological direction left-to-right; by similarity)
- Schizosaccharomyces pombe (strain 972 / ATCC 24843) (Fission yeast): ale1, Lysophospholipid acyltransferase (O42916)
- Xenopus laevis (African clawed frog): lpcat4, Lysophospholipid acyltransferase LPCAT4 (Q6DCK1)
- Xenopus tropicalis (Western clawed frog) (Silurana tropicalis): lpcat4, Lysophospholipid acyltransferase LPCAT4 (Q28C60)

Literature: PMID:17890783, PMID:18772128, PMID:17726007
